# PirR regulon

Organism: Synechocystis sp. PCC 6803
Source: RegPrecise 3
Regulator type: Transcription factor
Regulation mode: repressor
Size: 2 genes in 2 operons
Method: comparative genomics reconstruction; positions are relative to the first gene's start codon

Regulated operons:
- pirA. Sites: TTGTCCCTATTTTGGATGCAA at -118 (score 5.3); TTGTCTTTATTGGGGATGCAA at -77 (score 5). Genes: pirA (sll1773): Pirin-like protein.
- pirR. Sites: TTGCATCCCCAATAAAGACAA at -73 (score 5); TTGCATCCAAAATAGGGACAA at -32 (score 5.3). Genes: pirR (slr1871): Salt stress response transcriptional regulator, LysR family.

Biological process: Salt stress response
Regulator family: LysR
Regulator locus tag: slr1871
Regulog: PirR - Cyanobacteria
